Target family: Receptor tyrosine phosphatase (RTP) family
Class: catalytic receptor

Members:
1. RTP Type A: PTPRA (protein tyrosine phosphatase receptor type A)
2. RTP Type B: PTPRB (protein tyrosine phosphatase receptor type B)
3. RTP Type C: PTPRC (protein tyrosine phosphatase receptor type C)
4. RTP Type D: PTPRD (protein tyrosine phosphatase receptor type D)
5. RTP Type E: PTPRE (protein tyrosine phosphatase receptor type E)
6. RTP Type F: PTPRF (protein tyrosine phosphatase receptor type F)
7. RTP Type G: PTPRG (protein tyrosine phosphatase receptor type G)
8. RTP Type H: PTPRH (protein tyrosine phosphatase receptor type H)
9. RTP Type J: PTPRJ (protein tyrosine phosphatase receptor type J)
10. RTP Type K: PTPRK (protein tyrosine phosphatase receptor type K)
11. RTP Type M: PTPRM (protein tyrosine phosphatase receptor type M)
12. RTP Type N: PTPRN (protein tyrosine phosphatase receptor type N)
13. RTP Type N2: PTPRN2 (protein tyrosine phosphatase receptor type N2)
14. RTP Type O: PTPRO (protein tyrosine phosphatase receptor type O)
15. RTP Type Q: PTPRQ (protein tyrosine phosphatase receptor type Q)
16. RTP Type R: PTPRR (protein tyrosine phosphatase receptor type R)
17. RTP Type S: PTPRS (protein tyrosine phosphatase receptor type S)
18. RTP Type T: PTPRT (protein tyrosine phosphatase receptor type T)
19. RTP Type U: PTPRU (protein tyrosine phosphatase receptor type U)
20. RTP Type Z1: PTPRZ1 (protein tyrosine phosphatase receptor type Z1)